Pathway figure: 4-Octyl Itaconate Prevents Free Fatty Acid-Induced Lipid Metabolism Disorder through Activating Nrf2-AMPK Signaling Pathway in Hepatocytes
Paper: 4-Octyl Itaconate Prevents Free Fatty Acid-Induced Lipid Metabolism Disorder through Activating Nrf2-AMPK Signaling Pathway in Hepatocytes. Xu Chu, et al. Oxid Med Cell Longev. 2022;2022:5180242. PMC8881125, F7
Candidate Homo sapiens genes, from OCR of the figure and alias matching: KEAP1, FAS, MROS

Caption: Schematic illustration of the mechanism of 4-OI alleviating lipid metabolism disorders by activating the Nrf2-AMPK signaling pathway. 4-Octyl itaconate (4-OI) enhances the antioxidant function through activating the nuclear factor E2-related factor 2 (Nrf2), which leads to the increase of mitochondrial membrane potential (MMP) and inhibition of the reactive oxygen species (ROS) overproduction in free fat acid- (FFA-) stimulated hepatocytes. Meanwhile, the downregulation of ROS level induces an increase of AMP-dependent protein kinase (AMPK) phosphorylation level, which alleviates the lipid deposition in free fat acid- (FFA-) stimulated hepatocytes. In conclusion, 4-OI relieves the oxidative stress and lipid metabolism disorder by activating the Nrf2-AMPK signaling pathway in FFA-stimulated hepatocytes.
